OR8B8 (olfactory receptor, family 8, subfamily B, member 8)
Signalling relations curated in SPIKE. Organism: Homo sapiens.

Member of: Olfactory receptors-F8 (family)